MNXR183245: TDP-3-keto-6-deoxyhexose 3-aminotransaminase

Reaction: dTDP 1-ester with 2,6-dideoxy-L-erythro-hexopyranos-3-ulose = dTDP-L-ristosamine
Not balanced or not checked.
Compounds:
- dTDP 1-ester with 2,6-dideoxy-L-erythro-hexopyranos-3-ulose (MNXM5140; chebi:29717), C16H24N2O14P2, charge 0, SMILES CC1=CN([C@H]2C[C@H](O)[C@@H](COP(=O)(O)OP(=O)(O)O[C@@H]3CC(=O)[C@@H](O)[C@H](C)O3)O2)C(=O)NC1=O
- dTDP-L-ristosamine (MNXM8571; chebi:81495), C16H27N3O13P2, charge 0, SMILES CC1=CN([C@H]2C[C@H](O)[C@@H](COP(=O)(O)OP(=O)(O)O[C@@H]3C[C@@H](N)[C@@H](O)[C@H](C)O3)O2)C(=O)NC1=O

The same reaction in each source database:
- ModelSEED rxn39913 (TDP-3-keto-6-deoxyhexose 3-aminotransaminase): dTDP 1-ester with 2,6-dideoxy-L-erythro-hexopyranos-3-ulose = dTDP-L-ristosamine
